Tetrahydrofolate interconversion in Limosilactobacillus fermentum (strain NBRC 3956 / LMG 18251) (Lactobacillus fermentum)

Class: One-carbon metabolism

Member: Formate--tetrahydrofolate ligase, gene fhs (LAF_0117), UniProt B2GF64, EC 6.3.4.3
  (6S)-5,6,7,8-tetrahydrofolate + formate + ATP = (6R)-10-formyltetrahydrofolate + ADP + phosphate [RHEA:20221]
  Evidence for the pathway: by sequence model
Member: Bifunctional protein FolD, gene folD (LAF_1263), UniProt B2GD67, EC 1.5.1.5, 3.5.4.9
  (6R)-5,10-methylene-5,6,7,8-tetrahydrofolate + NADP(+) = (6R)-5,10-methenyltetrahydrofolate + NADPH [RHEA:22812]
  (6R)-5,10-methenyltetrahydrofolate + H2O = (6R)-10-formyltetrahydrofolate + H(+) [RHEA:23700]
  Function: Catalyzes the oxidation of 5,10-methylenetetrahydrofolate to 5,10-methenyltetrahydrofolate and then the hydrolysis of 5,10-methenyltetrahydrofolate to 10-formyltetrahydrofolate.
  Evidence for the pathway: by sequence model
Member: Serine hydroxymethyltransferase, gene glyA (LAF_0430), UniProt B2GAT4, EC 2.1.2.1
  (6R)-5,10-methylene-5,6,7,8-tetrahydrofolate + glycine + H2O = (6S)-5,6,7,8-tetrahydrofolate + L-serine [RHEA:15481]
  Cofactors: pyridoxal 5'-phosphate
  Location: Cytoplasm
  Evidence for the pathway: by sequence model
